SynGO synapse annotation of Htr3a
Organism: Rattus norvegicus
Type: Gene Ontology causal activity model
Rationale: Immuno EM of 5-HT3A receptor 8/9/2017 Pim - Based on the known transmembrane topology of the protein, the "integral component of ... membrane" term was chosen. - literal: "The immunolabelling is found principally associated with axons and nerve terminals. Axonal profiles are filled with immunoperoxidase staining, while discrete spots of immunoreactivity are found on and near the plasma membrane of nerve terminals but not on synaptic profiles (arrow, D)". Experimental description: Animals Adult male Wistar rats, weighing 300±350 g, were maintained under controlled environmental conditions (21 +/- 1 °C, 60% relative humidity, 12-h light : 12-h dark cycle, food and water available ad libitum).

Annotated activities:
1. activity of Htr3a [electron microscopy, immunodetection assay: PMID 11876772]
   occurs in: presynaptic membrane (part of dorsal root ganglion) [PMID 11876772]

Gene products: Htr3a